Transferred to
EC 1.99.1.14
